Organism: Vibrio vulnificus (strain YJ016)

Sub-pathway: glycine from L-threonine
Step 1 of 2: L-threonine 3-dehydrogenase, gene tdh (VVA0305), UniProt Q7MFL5, EC 1.1.1.103
  L-threonine + NAD(+) = (2S)-2-amino-3-oxobutanoate + NADH + H(+) [RHEA:13161]
  Cofactors: Zn(2+)
  Location: Cytoplasm
  Evidence for the pathway: by sequence model

Pathway: L-threonine degradation via oxydo-reductase pathway (amino-acid degradation) in Vibrio vulnificus (strain YJ016).
